Mir466g (MGI:MGI:3718536)
Organism: Mus musculus
Type: Gene Ontology causal activity model

Annotated activities:
- Mir466g acts causally upstream of or within cellular response to amino acid stimulus (occurs in liver) [PMID 20548288]
Other statements:
- Mir466g (part of RISC complex) [PMID 23185045]